perchlorate reduction

3 reactions in ModelSEED biochemistry, ordered through shared intermediates.

1. chloride:oxygen oxidoreductase (rxn06953): O2 + Cl- <=> Chlorite. EC 1.13.11.49
2. perchlorate reductase (rxn21889): H+ + perchlorate + Donor-H2 <=> 2 H2O + Chlorite + Acceptor. EC 1.97.1.-
3. unnamed reaction (rxn47065): perchlorate + 2 Donor-H2 <=> 2 H2O + H+ + Chlorite + 2 Acceptor

Classes: Anaerobic Respiration; ; Generation of Precursor Metabolite and Energy